Automatic matches of the figure's words to Homo sapiens gene names (unchecked): CXCR6, CXCR2, XCR1, YTHDF1, EZH2, CD4, IL21R

Caption: Key factors contribute to the immunotherapy resistance in MASLD-HCC. RNA m6A reader protein YTHDF1 is increased, which recruits and activates MDSCs to cause cytotoxic CD8+ T cells dysfunction. CXCR2+ neutrophils secrete pro-tumorigenic cytokines and immunosuppressive molecules, inhibiting the function of CD8+ T cells. The formation of NETs recruits naïve CD4+ T cells and drives their differentiation into Tregs in a TLR4-dependent manner, establishing an immunosuppressive microenvironment. Enriched SCFAs increase Tregs and attenuate CD8+ T cells response, resulting in an immunosuppressed response. IL-21R-STAT1-c-Jun/c-Fos-IgA regulatory pathway is also activated, which leads to the induction of immunosuppressive IgA+ cells. These cells suppress CD8+ T cells by upregulating the expression of PD-L1 on the cell surface and producing the immunosuppressive cytokine IL-10, impairing tumor surveillance function. Accumulated CTNNB1 mutations elevate TNFRSF19 levels, suppressing the secretion of SASP-like cytokines, such as IL-6 and CXCL8, inhibiting the effect of CD8+ T cells. In addition, impaired motility and mitochondrial fitness in CD8+ T cells are observed, along with a low infiltration rate. CXCR6+PD-1+CD8+ T cells are also increased, which causes hepatocyte apoptosis through Fas/FasL interaction, generating an adverse effect in MASLD-HCC immunotherapy. Abbreviations: CXCR, C-X-C motif chemokine receptor; CXCL8, C-X-C motif chemokine ligand 8; CTNNB1, catenin beta 1; Fas, factor associated with suicide; FasL, Fas ligand; HCC, hepatocellular carcinoma; ICIs, immune checkpoint inhibitors; IL-6, interleukin 6; IL-10, interleukin 10; PD-1, programmed death receptor 1; PD-L1, programmed death ligand 1; m6A, N6-methyladenosine; MDSCs, myeloid-derived suppressor cells; MASLD-HCC, metabolic dysfunction associated steatotic liver disease-related hepatocellular carcinoma; NETs, neutrophil extracellular traps; SASP, senescence-associated secretory phenotype; SCFAs, short-chain fatty acids; TNFRSF19, tumor necrosis factor receptor superfamily 19; Tregs, regulatory T cells; YTHDF1, YTH N6-methyladenosine RNA binding protein F1
Paper: Immunotherapy resistance in MASLD-related hepatocellular carcinoma: special immune microenvironment and gut microbiota. Jie Jin, et al. Int J Biol Sci. 2025;21(13). PMC12509698, F5
Pathway figure: Key factors contribute to the immunotherapy resistance in MASLD-HCC
